Pathway figure: Validation and interaction networks of the differentially expressed miRNAs
Paper: Potent effects of dioscin against pancreatic cancer via miR‐149‐3P‐mediated inhibition of the Akt1 signalling pathway. Lingling Si, et al. Br J Pharmacol. 2017 Apr;174(7):553-568. PMC5345629, F5
Text mining of the figure suggests these Homo sapiens genes: MIR4533, SON, MIR4255, MIR4288
Text mining of the figure suggests these Mus musculus genes: Panc1, Son, fa

Caption: Validation and interaction networks of the differentially expressed miRNAs. (A) Confirmation of miRNA expression levels by qRT‐PCR. The data are presented as the mean ± SD (n = 5). *P < 0.05, significantly different from control groups. (B) The interaction networks of the 11 differentially expressed miRNAs and their target genes. The up‐regulated miRNAs were marked in red, and the down‐regulated miRNAs were marked in green. Akt1 is marked in yellow in a red circle.
